Caption: The ubiquitin-proteasome pathway for protein degradation. A polyubiquitin chain is synthesized via an enzyme cascade including E1, E2 and E3 enzymes, and removed by DUBs. The polyubiquitin chain serves as a tag to be recognized by the 26S proteasome, which mediates the subsequent protein degradation. Both the ubiquitination and degradation are ATP-dependent processes.
Paper: Plant ubiquitin-proteasome pathway and its role in gibberellin signaling. Feng Wang, et al. Cell Res. 2011 Sep;21(9):1286-1294. PMC3193469, F1
Pathway figure: The ubiquitin-proteasome pathway for protein degradation
